Characteristics and Application of Rhodopseudomonas palustris as a Microbial Cell Factory
Characteristics and Application of Rhodopseudomonas palustris as a Microbial Cell Factory. Meijie Li, et al. Front Bioeng Biotechnol. 2022;10:897003. PMC9133744, F2

The metabolic pathway for degradation of benzoate, 4-hydroxybenzoate and cyclohexane-1-carboxylate in R. palustris.
